Type: complex
Organism: Homo sapiens

Targets:
1. [this complex] up-regulates the quantity of iron-sulfur cluster (small molecule) by chemical modification. PMID 18573874

Regulator: NUBP1-NUBP2 iron-sulfur cluster assembly scaffold complex
Identifier: SIGNOR-C640
Members: NUBP1, NUBP2